Pathway figure: Key role of the PI(3)K/Akt signalling in the cumulo-oocyte complexe survival
Paper: Pertinence of apoptosis markers for the improvement of in vitro fertilization (IVF). Delphine Haouzi, et al. Curr Med Chem. ;16(15):1905-1916. PMC2861801, Fig. 4
Candidate Homo sapiens genes, from OCR of the figure and alias matching: AKT3, PIK3R4, PIK3CB, PIK3CA, PIK3R6, PIK3CD, PIK3R3, PIK3R5, PIK3CG, AKT2, AKT1

Caption: Key role of the PI(3)K/Akt signalling in the cumulo-oocyte complexe survival. The PI(3)K/Akt signalling pathway in cumulus cells plays a determining role in the suppression of both spontaneous and gonadotropin-stimulated meiotic re-entry in oocyte as well as in oocyte survival.
